Zbtb17 (MGI:MGI:107410)
Organism: Mus musculus
Type: Gene Ontology causal activity model

Annotated activities:
- Zbtb17 has DNA binding [direct assay: PMID 14560010]
- Zbtb17 acts causally upstream of or within positive regulation of DNA-templated transcription [direct assay: PMID 18045875]
- Zbtb17 acts causally upstream of or within ectoderm development [mutant phenotype: PMID 14560010]
- Zbtb17 acts causally upstream of or within gastrulation with mouth forming second [mutant phenotype: PMID 14560010]
- Zbtb17 has protein binding; input Irf8 [physical interaction: PMID 18045875]
- Zbtb17 has protein binding; input Crebbp; occurs in oral region [physical interaction: PMID 15752756]
Other statements:
- Zbtb17 (located in nucleus) [direct assay: PMID 18045875]